# phosphatidylinositol synthase (PIS1, UniProt Q8LBA6)

Organism: Arabidopsis thaliana
Cofactors: Magnesium
EC: 2.7.8.11

## Reactions catalysed
a CDP-diacylglycerol  + myo-Inositol => Cytidine monophosphate + Hydrogen Ion + L-1-phosphatidyl-inositol

## Function
Phosphatidylinositol synthase is a membrane-associated enzyme that catalyzes a reaction in the D-myo-inositol (1,4,5)-trisphosphate biosynthesis pathway whereby myo-inositol is converted into an an L-1-phosphatidyl-inositol. It requires magnesium or manganese ions as cofactors.